fgfbp2b (ZFIN:ZDB-GENE-070410-95)
Organism: Danio rerio
Type: Gene Ontology causal activity model

Other statements:
- fgfbp2b (located in cytoplasm) [PMID 25139857]